# cytochrome c oxidase

Organism: Arabidopsis thaliana

## Subunits
cytochrome c oxidase subunit 1 (COX1, UniProt P60620), EC 1.9.3.1. Cytochrome c oxidase subunit 1 is a core component of complex IV of oxidative phosphorylation.
cytochrome c oxidase subunit 2 (COX2, UniProt P93285), EC 1.9.3.1. Cytochrome c oxidase subunit 2 is a core component of complex IV of oxidative phosphorylation.
cytochrome c oxidase subunit 3 (COX3, UniProt P92514), EC 1.9.3.1. Cytochrome c oxidase subunit 3 is a core component of complex IV of oxidative phosphorylation.
protoheme IX farnesyltransferase (COX10, UniProt O64886), EC 2.5.1.-. Protoheme IX farnesyltransferase is a cytochrome c oxidase assembly protein.
cytochrome c oxidase subunit 5b-1 (COX5B-1, UniProt Q9LW15). Cytochrome c oxidase subunit 5b is a component of complex IV of oxidative phosphorylation. In Arabidopsis thaliana, it is encoded by 2 genes (COX5B-1, COX5B-2).
cytochrome c oxidase subunit 6a (COX6A, UniProt Q9T070). Cytochrome c oxidase subunit 6a is a component of complex IV of oxidative phosphorylation.
cytochrome c oxidase subunit 6b-1 (COX6B-1, UniProt Q9S7L9). Cytochrome c oxidase subunit 6b-1 is a component of complex IV of oxidative phosphorylation. In Arabidopsis thaliana, it is encoded by 3 genes (COX6B-1, COX6B-2, COX6B-3).
cytochrome c oxidase assembly protein subunit 11 (COX11, UniProt Q8GWR0). Cytochrome c oxidase assembly protein subunit 11 is a cytochrome c oxidase assembly protein.
cytochrome c oxidase assembly protein subunit 15 (COX15). Cytochrome c oxidase assembly protein subunit 15 is a cytochrome c oxidase assembly protein.
cytochrome c oxidase assembly protein subunit 17 (COX17-1, UniProt Q9LJQ9). Cytochrome c oxidase assembly protein subunit 17 is a component of complex III of oxidative phosphorylation and functions as a copper chaperone. In Arabidopsis thaliana, it is encoded by 2 genes (COX17-1, COX17-2).

## Reactions catalysed
4 reduced c-type cytochrome + 4 Electron => 4 oxidized c-type cytochrome
Oxygen + 4 Hydrogen Ion => 2 Water + 4 Electron